SNR45 (SGD:S000006505)
Organism: Saccharomyces cerevisiae S288C
Type: Gene Ontology causal activity model

Annotated activities:
- SNR45 acts in rRNA acetylation [mutant phenotype: PMID 28542199]
- SNR45 has small ribosomal subunit rRNA binding [direct assay: PMID 28542199]
Other statements:
- SNR45 (part of box C/D methylation guide snoRNP complex) [physical interaction: PMID 11081632]